Caption: Signal pathway involved in the pathogenesis of venous malformations and targets of systemic therapy. PI3K-AKT-mTOR signaling pathway and relevant vascular anomalies associated with each enzyme variant. Sirolimus inhibits mTOR. Alpelisib inhibits PI3K. AKT, Ak strain transforming oncogene, or protein kinase B; CLOVES, congenital lipomatous overgrowth, vascular malformations, epidermal PIE 2/RTK, angiopoetin receptor and y60sine kinase, nevi, and spine/skeletal anomalies; ERK, extracellular receptor kinase; MEK, mitogen-activated protein kinase; mTOR, mammalian target of rapamycin; PI3K, phosphatidylinositol 3-kinase; PIK3CA, phosphatidylinositol 4,5-bisphosphate 3-kinase catalytic subunit α; RAF, rapidly accelerated fibrosarcoma kinase; RAS, rat sarcoma oncogene.
Paper: Management of Venous Malformations. Michael Acord, et al. Semin Intervent Radiol. 2021 Jun;38(2):215-225. PMC8175106, F1
Pathway figure: Management of Venous Malformations
